MNXR153613: D-fructose transport via diffusion (extracellular to periplasm)

Reaction: D-fructose (MNXM1363862) [side 1] = D-fructose (MNXM1363862) [side 2]
Mass and charge balanced. Transport between compartments.
Compounds:
- D-fructose (MNXM1363862; chebi:37721), C6H12O6, charge 0, SMILES OC[C@H]1OC(O)(CO)[C@@H](O)[C@@H]1O

The same reaction in each source database:
- Rhea 60372: D-fructose(out) = D-fructose(in)
- ModelSEED rxn08537 (D-fructose transport via diffusion (extracellular to periplasm); D-fructose transport via diffusion; FRUtex; Low-affinity glucose transporter HXT1): D-Fructose [inside] = D-Fructose [outside]
- ModelSEED rxn12996 (Low-affinity glucose transporter HXT1; D-fructose transport via diffusion; HXT1_2): D-Fructose [outside] = D-Fructose [inside]
